Lipid IV(A) biosynthesis in Synechocystis sp. (strain ATCC 27184 / PCC 6803 / Kazusa)

Class: Glycolipid biosynthesis

Sub-pathway: lipid IV(A) from (3R)-3-hydroxytetradecanoyl-[acyl-carrier-protein] and UDP-N-acetyl-alpha-D-glucosamine
Step 1 of 6: Acyl-[acyl-carrier-protein]--UDP-N-acetylglucosamine O-acyltransferase, gene lpxA (sll0379), UniProt Q55746, EC 2.3.1.129
  a (3R)-hydroxyacyl-[ACP] + UDP-N-acetyl-alpha-D-glucosamine = a UDP-3-O-[(3R)-3-hydroxyacyl]-N-acetyl-alpha-D-glucosamine + holo-[ACP] [RHEA:67812]
  Location: Cytoplasm
  Evidence for the pathway: by sequence model
Step 2 of 6: UDP-3-O-acyl-N-acetylglucosamine deacetylase, gene lpxC (sll1508), UniProt P72988, EC 3.5.1.108
  a UDP-3-O-[(3R)-3-hydroxyacyl]-N-acetyl-alpha-D-glucosamine + H2O = a UDP-3-O-[(3R)-3-hydroxyacyl]-alpha-D-glucosamine + acetate [RHEA:67816]
  Cofactors: Zn(2+)
  Evidence for the pathway: by sequence model
